Curated chemical-gene interactions, Comparative Toxicogenomics Database (part 2 of 4)
Organism: Homo sapiens

- the compound inhibits the reaction [TNF protein results in increased expression of CXCL8 mRNA] (PMID 11698246)
- the compound inhibits the reaction [TNF protein results in increased expression of CXCL8 protein] (PMID 11698246)
- diphenyleneiodonium inhibits the reaction [the compound results in increased expression of CXCL8 mRNA] (PMID 12208513)
- Glutathione inhibits the reaction [the compound results in increased expression of CXCL8 mRNA] (PMID 12208513)
- Rotenone inhibits the reaction [the compound results in increased expression of CXCL8 mRNA] (PMID 12208513)
- the compound inhibits the reaction [TPD7 compound results in decreased expression of CXCR4 protein] (PMID 25753200)
- the compound inhibits the reaction [[Cycloheximide co-treated with Harmaline] results in decreased expression of CYP1A1 protein] (PMID 22037238)
- the compound inhibits the reaction [[Cycloheximide co-treated with harmalol] results in decreased expression of CYP1A1 protein] (PMID 22037238)
- the compound inhibits the reaction [Harmine results in decreased stability of CYP1A1 protein] (PMID 22001777)
- the compound inhibits the reaction [harmol results in decreased stability of CYP1A1 protein] (PMID 22001777)
- the compound inhibits the reaction [Tetrachlorodibenzodioxin results in increased expression of CYP1A1 mRNA] (PMID 16891617)
- the compound inhibits the reaction [6-(4-chlorophenyl)imidazo(2,1-b)(1,3)thiazole-5-carbaldehyde O-(3,4-dichlorobenzyl)oxime results in increased expression of CYP2B6 mRNA] (PMID 24224465)
- the compound inhibits the reaction [Phenobarbital results in increased expression of CYP2B6 mRNA] (PMID 24224465)
- the compound inhibits the reaction [6-(4-chlorophenyl)imidazo(2,1-b)(1,3)thiazole-5-carbaldehyde O-(3,4-dichlorobenzyl)oxime results in increased expression of CYP3A4 mRNA] (PMID 24224465)
- the compound inhibits the reaction [Phenobarbital results in increased expression of CYP3A4 mRNA] (PMID 24224465)
- the compound inhibits the reaction [1-benzylimidazole results in decreased stability of and results in increased degradation of CYP4Z1 protein] (PMID 37994574)
- the compound inhibits the reaction [Cannabidiol promotes the reaction [DIABLO protein binds to XIAP protein]] (PMID 31699976)
- the compound inhibits the reaction [2,2',4,4',5-brominated diphenyl ether results in decreased activity of DIO2 protein] (PMID 26004626)
- the compound inhibits the reaction [Cycloheximide results in decreased activity of DIO2 protein] (PMID 11425850)
- the compound inhibits the reaction [decabromobiphenyl ether results in increased degradation of DIO2 protein] (PMID 37330034)
- the compound inhibits the reaction [Thyroxine results in decreased activity of DIO2 protein] (PMID 11425850)
- the compound inhibits the reaction [Triiodothyronine, Reverse results in decreased activity of DIO2 protein] (PMID 26004626)
- the compound results in increased expression of and results in increased activity of DIO2 protein (PMID 11425850)
- [Cycloheximide co-treated with the compound] inhibits the reaction [2,2',4,4',5-brominated diphenyl ether metabolite results in decreased activity of DIO2 protein] (PMID 26004626)
- [Cycloheximide co-treated with the compound] results in decreased activity of DIO2 protein (PMID 26004626)
- Cycloheximide promotes the reaction [the compound inhibits the reaction [2,2',4,4',5-brominated diphenyl ether results in decreased activity of DIO2 protein]] (PMID 26004626)
- Cycloheximide promotes the reaction [the compound inhibits the reaction [Triiodothyronine, Reverse results in decreased activity of DIO2 protein]] (PMID 26004626)
- the compound inhibits the reaction [Benzo(a)pyrene results in increased degradation of DNMT1 protein] (PMID 21150308)
- the compound promotes the reaction [[DPP7 protein results in increased cleavage of Dipeptides] which results in increased abundance of 4-nitroaniline] (PMID 16725115)
- the compound inhibits the reaction [SKP2 protein results in decreased expression of DUSP1 protein] (PMID 34697729)
- the compound inhibits the reaction [Dronabinol results in decreased expression of E2F1 protein] (PMID 17934890)
- the compound inhibits the reaction [EGF protein affects the localization of RELA protein] (PMID 22766066)
- the compound inhibits the reaction [EGF protein results in increased secretion of MUC5AC protein] (PMID 22766066)
- the compound inhibits the reaction [Gemcitabine results in increased phosphorylation of and results in increased degradation of EGFR protein] (PMID 17146438)
- the compound inhibits the reaction [MUC1 affects the expression of EGFR protein] (PMID 22457794)
- the compound inhibits the reaction [platycodin D results in decreased expression of EGFR protein] (PMID 28711525)
- the compound inhibits the reaction [sulindac sulfide results in decreased expression of EGFR protein] (PMID 20332299)
- the compound inhibits the reaction [sulindac sulfone results in decreased expression of EGFR protein] (PMID 20332299)
- 4-phenylbutyric acid inhibits the reaction [the compound results in increased phosphorylation of EIF2AK3 protein] (PMID 27638906)
- 4-phenylbutyric acid inhibits the reaction [the compound results in increased phosphorylation of EIF2S1 protein] (PMID 27638906)
- PTPN1 protein affects the reaction [the compound results in increased phosphorylation of EIF2S1 protein] (PMID 28359145)
- [XBP1 mutant form co-treated with the compound] inhibits the reaction [Tobacco Smoke Pollution analog results in increased phosphorylation of EIF2S1 protein] (PMID 25568320)
- the compound inhibits the reaction [Cadmium Chloride results in decreased expression of EIF4E protein] (PMID 15878868)
- the compound inhibits the reaction [Curcumin affects the localization of EP300 protein] (PMID 17927689)
- the compound inhibits the reaction [Curcumin results in decreased expression of EP300 mRNA] (PMID 17927689)
- the compound inhibits the reaction [Curcumin results in decreased expression of EP300 protein] (PMID 17927689)
- arsenite inhibits the reaction [the compound results in increased ubiquitination of EPAS1 protein] (PMID 22447124)
- the compound promotes the reaction [MALAT1 mRNA promotes the reaction [sodium arsenite results in increased expression of EPAS1 protein]] (PMID 26735578)
- the compound promotes the reaction [sodium arsenite results in increased expression of EPAS1 protein] (PMID 26735578)
- [Formaldehyde co-treated with pevonedistat co-treated with the compound] affects the folding of EPAS1 protein (PMID 35504338)
- [Formaldehyde co-treated with VH298 co-treated with the compound] affects the folding of EPAS1 protein (PMID 35504338)
- MALAT1 mRNA promotes the reaction [the compound results in increased hydroxylation of EPAS1 protein] (PMID 26735578)
- MALAT1 mRNA promotes the reaction [sodium arsenite promotes the reaction [the compound results in increased hydroxylation of EPAS1 protein]] (PMID 26735578)
- sodium arsenite promotes the reaction [the compound results in increased hydroxylation of EPAS1 protein] (PMID 26735578)
- [VH298 co-treated with the compound] affects the folding of EPAS1 protein (PMID 35504338)
- the compound inhibits the reaction [Homoharringtonine results in decreased expression of EPHB4 protein] (PMID 31726078)
- the compound inhibits the reaction [Berberine results in decreased expression of ERBB2 protein] (PMID 33325633)
- the compound inhibits the reaction [demethoxycurcumin results in increased degradation of ERBB2 protein] (PMID 34291863)
- the compound inhibits the reaction [Quercetin results in decreased expression of ERBB2 protein] (PMID 18655187)
- the compound inhibits the reaction [sulindac sulfide results in decreased expression of ERBB2 protein] (PMID 20332299)
- the compound inhibits the reaction [sulindac sulfide results in decreased expression of ERBB3 protein] (PMID 20332299)
- the compound inhibits the reaction [sulindac sulfone results in decreased expression of ERBB3 protein] (PMID 20332299)
- the compound inhibits the reaction [ERCC6 gene mutant form results in decreased expression of SIRT1 protein] (PMID 25440059)
- the compound inhibits the reaction [6-prenylnaringenin results in decreased expression of ESR1 protein] (PMID 32986415)
- the compound inhibits the reaction [8-prenylnaringenin results in decreased expression of ESR1 protein] (PMID 32986415)
- the compound inhibits the reaction [baohuoside I results in increased degradation of ESR1 protein] (PMID 35802278)
- the compound inhibits the reaction [Butyrophenones results in increased degradation of ESR1 protein] (PMID 21041310)
- the compound inhibits the reaction [Carbamazepine results in decreased expression of ESR1 mRNA] (PMID 16965676)
- the compound inhibits the reaction [Carbamazepine results in decreased expression of ESR1 protein] (PMID 16965676)
- the compound inhibits the reaction [Estradiol inhibits the reaction [ESR1 protein binds to GSK3B protein]] (PMID 26990689)
- the compound inhibits the reaction [Estradiol results in decreased expression of ESR1 protein] (PMID 32986415)
- the compound inhibits the reaction [Fulvestrant results in decreased expression of ESR1 protein] (PMID 32986415)
- the compound inhibits the reaction [Okadaic Acid results in increased degradation of ESR1 mRNA] (PMID 15965230)
- the compound inhibits the reaction [Plant Extracts results in decreased expression of ESR1 protein] (PMID 32986415)
- the compound inhibits the reaction [Resveratrol results in increased degradation of ESR1 protein] (PMID 14750165)
- the compound inhibits the reaction [Tetrachlorodibenzodioxin results in decreased expression of ESR1 protein] (PMID 32986415)
- the compound inhibits the reaction [Tetrachlorodibenzodioxin results in increased degradation of ESR1 protein] (PMID 12612060)
- the compound inhibits the reaction [xanthohumol results in decreased expression of ESR1 protein] (PMID 32986415)
- the compound promotes the reaction [Estradiol results in increased expression of ESR2 mRNA] (PMID 15207704)
- the compound promotes the reaction [HDAC6 protein results in increased expression of ESRRA protein] (PMID 34524571)
- the compound inhibits the reaction [evodiamine results in increased expression of FASLG protein] (PMID 20005289)
- the compound inhibits the reaction [[PARK protein co-treated with UBB protein] results in decreased expression of FIS1 protein] (PMID 20164189)
- [Arachidonic Acid co-treated with Quercetin co-treated with the compound] results in decreased expression of FOS protein (PMID 20551291)
- the compound inhibits the reaction [Curcumin inhibits the reaction [Tetradecanoylphorbol Acetate results in increased expression of FOSL1 protein]] (PMID 17148446)
- the compound inhibits the reaction [palbociclib results in decreased expression of FOXM1 protein] (PMID 22094256)
- the compound inhibits the reaction [dorsomorphin results in decreased expression of FOXO1 protein] (PMID 25065674)
- the compound inhibits the reaction [Arsenic Trioxide results in increased expression of FOXO3 protein] (PMID 31421153)
- the compound inhibits the reaction [diallyl trisulfide results in increased degradation of and results in decreased expression of FTH1 protein] (PMID 16707465)
- the compound inhibits the reaction [diallyl trisulfide results in increased degradation of and results in decreased expression of FTL protein] (PMID 16707465)
- [the compound co-treated with Rotenone] results in increased expression of FUNDC1 protein (PMID 32001317)
- the compound inhibits the reaction [Rotenone results in decreased expression of FUNDC1 protein] (PMID 32001317, 37156403)
- [the compound co-treated with Hemin] results in increased expression of GCLC mRNA (PMID 33434570)
- [the compound co-treated with Hemin] results in increased expression of GCLC protein (PMID 33434570)
- the compound inhibits the reaction [Dichlorodiphenyl Dichloroethylene results in decreased expression of GCLC mRNA] (PMID 25263748)
- the compound inhibits the reaction [Dichlorodiphenyl Dichloroethylene results in decreased expression of GCLC protein] (PMID 25263748)
- NFE2L2 protein promotes the reaction [the compound results in increased expression of GCLC mRNA] (PMID 30186748)
- [the compound co-treated with Hemin] results in increased expression of GCLM mRNA (PMID 33434570)
- [the compound co-treated with Hemin] results in increased expression of GCLM protein (PMID 33434570)
- the compound inhibits the reaction [Fulvestrant results in decreased expression of GJA1 protein] (PMID 29180066)
- the compound inhibits the reaction [diphenylarsinic acid results in increased degradation of GLS protein alternative form] (PMID 22493432)
- the compound inhibits the reaction [sodium arsenite results in decreased expression of GPX1 protein] (PMID 32301004)
- the compound promotes the reaction [sodium arsenite results in decreased expression of GPX1 mRNA] (PMID 32301004)
- [sodium arsenite co-treated with the compound] results in decreased expression of GPX1 mRNA (PMID 32301004)
- sodium arsenite inhibits the reaction [the compound results in decreased expression of GPX1 protein] (PMID 32301004)
- sodium arsenite inhibits the reaction [the compound results in increased expression of GPX1 mRNA] (PMID 32301004)
- the compound inhibits the reaction [GRIP1 protein binds to NR1I3 protein] (PMID 24224465)
- the compound promotes the reaction [[lipopolysaccharide, Escherichia coli O111 B4 co-treated with sodium arsenite] results in increased expression of and results in increased cleavage of GSDMD protein] (PMID 34920032)
- the compound promotes the reaction [[lipopolysaccharide, Escherichia coli O111 B4 co-treated with sodium arsenite] results in increased expression of GSDMD protein] (PMID 34920032)
- [lipopolysaccharide, Escherichia coli O111 B4 co-treated with the compound] results in increased expression of and results in increased cleavage of GSDMD protein (PMID 34920032)
- [lipopolysaccharide, Escherichia coli O111 B4 co-treated with the compound] results in increased expression of GSDMD protein (PMID 34920032)
- [the compound co-treated with Hemin] results in increased expression of GSR mRNA (PMID 33434570)
- [the compound co-treated with Hemin] results in increased expression of GSR protein (PMID 33434570)
- [the compound co-treated with Hemin] results in increased expression of GSTO1 mRNA (PMID 33434570)
- the compound inhibits the reaction [veliparib promotes the reaction [Camptothecin results in increased expression of H2AX protein]] (PMID 21227924)
- the compound inhibits the reaction [Progesterone results in increased acetylation of H4C16 protein] (PMID 15857753)
- the compound inhibits the reaction [Curcumin affects the localization of HDAC1 protein] (PMID 17927689)
- the compound inhibits the reaction [Curcumin results in decreased expression of HDAC1 mRNA] (PMID 17927689)
- the compound inhibits the reaction [Curcumin results in decreased expression of HDAC1 protein] (PMID 17927689)
- the compound inhibits the reaction [Particulate Matter results in increased degradation of HDAC1 protein] (PMID 17395887)
- the compound inhibits the reaction [Vehicle Emissions results in increased degradation of HDAC1 protein] (PMID 17395887)
- the compound inhibits the reaction [Smoke results in increased degradation of and results in decreased expression of HDAC2 protein] (PMID 18421014)
- [SOD2 protein co-treated with the compound] results in decreased expression of HDAC2 protein (PMID 24973648)
- 3-(4-bromophenyl)-2-(ethylsulfonyl)-6-methylquinoxaline-1,4-dioxide inhibits the reaction [the compound promotes the reaction [Oxygen deficiency results in increased expression of HIF1A protein]] (PMID 20524035)
- [andrographolide co-treated with the compound] results in increased ubiquitination of HIF1A protein (PMID 28651835)
- the compound affects the reaction [[Apigenin co-treated with Oxygen deficiency] affects the expression of HIF1A protein] (PMID 35513012)
- [the compound co-treated with Ketoglutaric Acids co-treated with Ascorbic Acid co-treated with ferrous chloride] promotes the reaction [VHL protein binds to HIF1A protein] (PMID 19263519)
- [the compound co-treated with Oxygen deficiency] affects the expression of HIF1A protein (PMID 35513012)
- the compound inhibits the reaction [andrographolide results in decreased expression of HIF1A protein] (PMID 28651835)
- the compound inhibits the reaction [andrographolide results in increased degradation of HIF1A protein] (PMID 21134392)
- the compound inhibits the reaction [deguelin results in increased degradation of HIF1A protein] (PMID 17764071)
- the compound inhibits the reaction [geldanamycin results in increased degradation of HIF1A protein] (PMID 11980636)
- the compound inhibits the reaction [L-4F peptide inhibits the reaction [INS protein results in increased expression of HIF1A protein]] (PMID 22537771)
- the compound inhibits the reaction [MALAT1 mRNA affects the reaction [sodium arsenite results in increased expression of HIF1A protein]] (PMID 27287256)
- the compound inhibits the reaction [Resveratrol inhibits the reaction [Oxygen deficiency results in increased expression of HIF1A protein]] (PMID 24975222)
- the compound inhibits the reaction [scutellarin inhibits the reaction [[cobaltous chloride co-treated with Glucose] results in increased expression of HIF1A protein]] (PMID 25192544)
- the compound inhibits the reaction [scutellarin results in decreased expression of HIF1A protein] (PMID 25192544)
- the compound promotes the reaction [[Dinoprostone binds to and results in increased activity of PTGER1 protein] which results in increased expression of HIF1A protein] (PMID 20335389)
- the compound promotes the reaction [HIF1A protein binds to VHL protein] (PMID 17973296)
- the compound promotes the reaction [Oxygen deficiency results in increased expression of HIF1A protein] (PMID 20524035, 20554536, 24975222)
- the compound promotes the reaction [VHL protein binds to HIF1A protein] (PMID 19263519)
- the compound results in decreased degradation of and results in increased expression of HIF1A protein (PMID 18682687)
- bruceine D inhibits the reaction [the compound promotes the reaction [Oxygen deficiency results in increased expression of HIF1A protein]] (PMID 34900531)
- Curcumin analog inhibits the reaction [the compound promotes the reaction [Oxygen deficiency results in increased expression of HIF1A protein]] (PMID 20554536)
- Curcumin analog inhibits the reaction [the compound results in increased expression of HIF1A protein modified form] (PMID 20554536)
- diallyl trisulfide inhibits the reaction [the compound results in decreased degradation of HIF1A protein] (PMID 28574600)
- dictamnine inhibits the reaction [the compound promotes the reaction [Oxygen deficiency results in increased expression of HIF1A protein]] (PMID 30266538)
- Digitoxin inhibits the reaction [the compound promotes the reaction [Oxygen deficiency results in increased expression of HIF1A protein]] (PMID 34717917)
- dihydrotanshinone I inhibits the reaction [the compound promotes the reaction [Oxygen deficiency results in increased expression of HIF1A protein]] (PMID 26282490)
- [Formaldehyde co-treated with pevonedistat co-treated with the compound] affects the folding of HIF1A protein (PMID 35504338)
- [Formaldehyde co-treated with VH298 co-treated with the compound] affects the folding of HIF1A protein (PMID 35504338)
- genipin affects the reaction [[Oxygen deficiency co-treated with the compound] affects the expression of HIF1A protein] (PMID 29630948)
- Glucosamine affects the reaction [the compound results in increased expression of HIF1A protein] (PMID 19254699)
- manganese chloride inhibits the reaction [[the compound co-treated with Ketoglutaric Acids co-treated with Ascorbic Acid co-treated with ferrous chloride] promotes the reaction [VHL protein binds to HIF1A protein]] (PMID 19263519)
- [Oxygen deficiency co-treated with the compound] affects the expression of HIF1A protein (PMID 29630948)
- Quercetin inhibits the reaction [the compound promotes the reaction [HIF1A protein binds to VHL protein]] (PMID 17973296)
- Resveratrol inhibits the reaction [the compound promotes the reaction [Oxygen deficiency results in increased expression of HIF1A protein]] (PMID 24975222)
- [VH298 co-treated with the compound] affects the folding of HIF1A protein (PMID 35504338)
- the compound inhibits the reaction [cobaltous chloride results in decreased expression of HIPK2 protein] (PMID 19714248)
- Arsenic inhibits the reaction [the compound results in increased ubiquitination of HMOX1 protein] (PMID 35821281)
- Arsenic inhibits the reaction [[USP7 protein mutant form co-treated with the compound] results in increased ubiquitination of HMOX1 protein] (PMID 35821281)
- Arsenic promotes the reaction [the compound promotes the reaction [HMOX1 protein binds to USP7 protein]] (PMID 35821281)
- Arsenic promotes the reaction [[USP7 protein co-treated with the compound] results in increased ubiquitination of HMOX1 protein] (PMID 35821281)
- [the compound co-treated with Hemin] results in increased expression of HMOX1 mRNA (PMID 33434570)
- [the compound co-treated with Hemin] results in increased expression of HMOX1 protein (PMID 33434570)
- the compound promotes the reaction [Hemin results in increased expression of HMOX1 mRNA] (PMID 18550526)
- the compound promotes the reaction [HMOX1 protein binds to USP7 protein] (PMID 35821281)
- HMOX1 protein inhibits the reaction [the compound results in increased expression of HMOX1 protein] (PMID 25824035)
- HMOX1 protein promotes the reaction [the compound results in decreased expression of HMOX1 protein] (PMID 25824035)
- NFE2L2 protein promotes the reaction [the compound results in increased expression of HMOX1 mRNA] (PMID 30186748)
- USP7 protein affects the reaction [Arsenic inhibits the reaction [the compound results in increased ubiquitination of HMOX1 protein]] (PMID 35821281)
- USP7 protein affects the reaction [the compound results in increased ubiquitination of HMOX1 protein] (PMID 35821281)
- [USP7 protein co-treated with the compound] results in increased ubiquitination of HMOX1 protein (PMID 35821281)
- [USP7 protein mutant form co-treated with the compound] results in increased ubiquitination of HMOX1 protein (PMID 35821281)
- the compound inhibits the reaction [Tetracaine results in decreased expression of HNRNPA1 mRNA] (PMID 34822839)
- the compound promotes the reaction [Thapsigargin affects the localization of HNRNPA1 protein] (PMID 23106379)
- the compound promotes the reaction [Tunicamycin affects the localization of HNRNPA1 protein] (PMID 23106379)
- the compound inhibits the reaction [NSC606985 results in decreased expression of HNRNPK protein] (PMID 19747914)
- the compound promotes the reaction [PRKCD protein results in increased ubiquitination of HNRNPK protein] (PMID 19747914)
- the compound inhibits the reaction [Progesterone results in increased expression of HSD11B2 mRNA] (PMID 15857753)
- HSF1 promotes the reaction [the compound results in increased expression of HSPA4 mRNA] (PMID 30186748)
- HSF1 promotes the reaction [the compound results in increased expression of UBC mRNA] (PMID 30186748)
- the compound inhibits the reaction [bufalin results in decreased expression of HSPB1 protein] (PMID 23091618)
- the compound inhibits the reaction [TNF protein results in increased expression of ICAM1 mRNA] (PMID 11698246, 14572618)
- the compound inhibits the reaction [TNF protein results in increased expression of ICAM1 protein] (PMID 11698246)
- the compound inhibits the reaction [platycodin D results in decreased expression of IGF1R protein] (PMID 28711525)
- the compound inhibits the reaction [IGF2 protein results in increased expression of STS mRNA] (PMID 24055520)
- the compound inhibits the reaction [IGF2 protein results in increased expression of STS protein] (PMID 24055520)
- the compound promotes the reaction [[lipopolysaccharide, Escherichia coli O111 B4 co-treated with sodium arsenite] results in increased expression of IL18 protein] (PMID 34920032)
- [lipopolysaccharide, Escherichia coli O111 B4 co-treated with the compound] results in increased expression of IL18 protein (PMID 34920032)
- the compound inhibits the reaction [[IL1A co-treated with PDGFB] results in increased secretion of MMP9 protein] (PMID 15728660)
- [the compound co-treated with IL1B protein] results in increased expression of and results in increased phosphorylation of NFKBIA protein (PMID 11835394)
- the compound inhibits the reaction [IL1B protein results in increased activity of [RELA protein binds to NFKB1 protein]] (PMID 14581482)
- the compound promotes the reaction [[lipopolysaccharide, Escherichia coli O111 B4 co-treated with sodium arsenite] results in increased expression of IL1B protein] (PMID 34920032)
- [lipopolysaccharide, Escherichia coli O111 B4 co-treated with the compound] results in increased expression of IL1B protein (PMID 34920032)
- sodium arsenite inhibits the reaction [[the compound co-treated with IL1B protein] results in increased expression of and results in increased phosphorylation of NFKBIA protein] (PMID 11835394)
- Quercetin inhibits the reaction [the compound results in increased expression of IL6 mRNA] (PMID 11893605)
- Quercetin inhibits the reaction [the compound results in increased expression of IL6 protein] (PMID 11893605)

Compound: benzyloxycarbonylleucyl-leucyl-leucine aldehyde (MeSH C072553)
